(8R,9Z,12Z)-8-hydroperoxyoctadeca-9,12-dienoate = 8,11-dihydroxy-(9Z,12Z)-octadecadienoate
Rhea reaction RHEA:89591

Left side:
- (8R,9Z,12Z)-8-hydroperoxyoctadeca-9,12-dienoate [8(R)-HPODE(1−)]: CHEBI:58659; formula C18H31O4, charge -1; SMILES CCCCC/C=C\C/C=C\[C@@H](CCCCCCC(=O)[O-])OO
Right side:
- 8,11-dihydroxy-(9Z,12Z)-octadecadienoate [8,11-DiHODE(1-)]: CHEBI:747865; formula C18H31O4, charge -1
Status: approved, chemically balanced.

Literature: PMID:26438098
